# TTC1
Organism: Homo sapiens
Identifier: Q99614
Protein name: Tetratricopeptide repeat protein 1

Regulation collected from pathway and interaction resources:
- TGFBR1 (TGF-beta receptor type-1) acts on TTC1 [HPRD, PhosphoPoint; PMID 15761153]
- E2F4 (Transcription factor E2F4) regulates transcription of TTC1 [HTRIdb; PMID 17531812]
- Binding partners, no direction known: ACY1 [HPRD, SPIKE; PMID 16189514]; GNA15 [HPRD, InnateDB, Lit-BM-17, SPIKE; PMID 12748287, 16189514]; GNAI2 [HPRD, InnateDB; PMID 12748287]; GNAQ [HPRD, InnateDB; PMID 12748287]; GNAS [HPRD, InnateDB, SPIKE; PMID 12748287, 16189514]; GNAS [HPRD, InnateDB, SPIKE; PMID 12748287, 16189514]; GNAS [HPRD, InnateDB, SPIKE; PMID 12748287, 16189514]; GNAS [HPRD, InnateDB, SPIKE; PMID 12748287, 16189514]; HRAS [HPRD, InnateDB; PMID 12748287]; RNF41 [HINT, HuRI, IntAct; PMID 27803151, 33961781, 25416956, 32296183]; SREBF2 [SPIKE; PMID 20936779]

Intercellular roles and location: intracellular